Functional roles, each with the reactions it catalyses.

Catalase (EC 1.11.1.6)
  2 H2O2 => 2 H2O + O2 (rxn00006)
Manganese superoxide dismutase (EC 1.15.1.1)
  2 H+ + 2 O2- => O2 + H2O2 (rxn00206)
Superoxide dismutase [Cu-Zn] precursor (EC 1.15.1.1)
  2 H+ + 2 O2- => O2 + H2O2 (rxn00206)
Superoxide dismutase [Fe] (EC 1.15.1.1)
  2 H+ + 2 O2- => O2 + H2O2 (rxn00206)

The SEED subsystem above is Protection from Reactive Oxygen Species.
Class: Stress Response > Oxidative stress